EC 1.1.1.441: polyprenol dehydrogenase [NAD(P)H] (BRENDA)
Synonyms: chDHRSX, DHRSX, dolichal reductase